Pathway: glycine biosynthesis
Organism: Escherichia coli O1:K1 / APEC

Class: Amino-acid biosynthesis

Sub-pathway: glycine from L-serine
Step 1 of 1: Serine hydroxymethyltransferase, gene glyA (Ecok1_24780), UniProt A1AE82, EC 2.1.2.1
  (6R)-5,10-methylene-5,6,7,8-tetrahydrofolate + glycine + H2O = (6S)-5,6,7,8-tetrahydrofolate + L-serine [RHEA:15481]
  Cofactors: pyridoxal 5'-phosphate
  Location: Cytoplasm
  Function: Catalyzes the reversible interconversion of serine and glycine with tetrahydrofolate (THF) serving as the one-carbon carrier. This reaction serves as the major source of one-carbon groups required for the biosynthesis of purines, thymidylate, methionine, and other important biomolecules. Also exhibits THF-independent aldolase activity toward beta-hydroxyamino acids, producing glycine and aldehydes, via a retro-aldol mechanism.
  Evidence for the pathway: by sequence model
